Ligand: EGF
Organism: Homo sapiens
Protein name: Pro-epidermal growth factor

Receptors in cell-cell communication lists:
- EGFR (Epidermal growth factor receptor): listed by Baccin 2019 (via LIANA), CellCall (via LIANA), CellChatDB (via LIANA), CellChatDB v2, CellPhoneDB (via LIANA), CellPhoneDB v5, CellTalkDB, ConnectomeDB2025, EMBRACE (via LIANA), Guide to Pharmacology (via LIANA), HPMR (via LIANA), ICELLNET (via LIANA), ICELLNET v2, Kirouac 2010 (via LIANA), LRdb, NicheNet v1, NicheNet v2, OmniPath ligrecextra, Pavlicev 2017, Qiao 2014, Ramilowski 2015, connectomeDB2020, iTALK; EGF signalling; secreted signaling; KEGG: hsa04012; Signaling by Epidermal growth factor; ligand-receptor; Growth factor: EGFR family; secreted ligand; literature supported; stimulation; growth factor; PMID 8639530, 12093292, 6289330, 12620237, 10788520, 16274239, 15620700, 12297050, 10348342, 11228164, 9837959, 28129778, 26280537, 11728421, 21532939, 21439278, 8420971, 28988771, 34991250, 32217102, 15453638, 12648462, 15708576, 26821125, 21649524, 23185569, 25158675, 19135477, 31952541, 3494473, 21311755, 34748042, 33096942, 23950932, 27387652, 23027125, 20953304, 25301722, 26456120, 20813200, 16843263, 11684674, 27495374, 36781849, 30120256, 22216880, 17145710, 25241761, 17971399, 24967966, 30197274, 18427122, 26568478, 22388103, 14568001, 26489763, 23597562, 23527104, 15958209, 30644388, 10085134, 16729043, 22260327, 10970856, 19168569, 25453753, 20837704, 11116185, 26006730, 2790960, 19531623, 27462018, 9725626, 18253097, 26079946, 33788613, 27564112, 17563729, 23331499, 21858221, 23349873, 21071413, 19766894, 26246598, 18270696, 8413296, 17697999, 21822280, 10209155, 24273605, 8663535, 30083275, 17575160, 25003232, 19129184, 22231447, 19531499, 26942872, 34025398, 20458382, 21107857, 18762250, 29617357, 33202923, 22703031, 21303971, 9135143, 25321192, 19895983, 24096486, 17081983, 35232398, 24582885, 24244711, 27463710, 34846302, 15837620, 23613900, 23262208, 31178865, 25080504, 25174397, 32540611, 15950906, 12771140, 24709886, 18320059, 18271526, 19166869, 25860930, 22439932, 22745586, 23951353, 21722395, 26921391, 23912460
- ERBB3 (Receptor tyrosine-protein kinase erbB-3): listed by Baccin 2019 (via LIANA), CellCall (via LIANA), CellTalkDB, Cellinker (via LIANA), ConnectomeDB2025, EMBRACE (via LIANA), ICELLNET v2, LIANA consensus, LRdb, NicheNet v1, NicheNet v2, OmniPath ligrecextra, Qiao 2014, Ramilowski 2015, connectomeDB2020, iTALK; Growth factor: EGFR family; secreted ligand; literature supported; predicted; growth factor; PMID 12093292
- ERBB2 (Receptor tyrosine-protein kinase erbB-2): listed by Baccin 2019 (via LIANA), CellCall (via LIANA), CellTalkDB, ConnectomeDB2025, EMBRACE (via LIANA), LRdb, NicheNet v1, NicheNet v2, OmniPath ligrecextra, Qiao 2014, Ramilowski 2015, connectomeDB2020, iTALK; secreted ligand; literature supported; predicted; stimulation; growth factor; PMID 12093292, 11279155, 34025398, 23331499, 15748904
- ERBB4 (Receptor tyrosine-protein kinase erbB-4): listed by Baccin 2019 (via LIANA), CellCall (via LIANA), CellTalkDB, ConnectomeDB2025, EMBRACE (via LIANA), LIANA consensus, LRdb, NicheNet v1, NicheNet v2, OmniPath ligrecextra, Ramilowski 2015, connectomeDB2020, iTALK; secreted ligand; literature supported; predicted; growth factor; PMID 9305636
- CAV1 (Caveolin-1): listed by CellTalkDB, EMBRACE (via LIANA), LIANA consensus, LRdb, OmniPath ligrecextra, Ramilowski 2015, iTALK; putative; stimulation; growth factor; PMID 32196115
- FSHR (Follicle-stimulating hormone receptor): listed by CellTalkDB, LIANA consensus, LRdb, OmniPath ligrecextra, Ramilowski 2015, iTALK; putative; growth factor; PMID 32196115
- ADRB2 (Beta-2 adrenergic receptor): listed by CellTalkDB, LIANA consensus, LRdb, NicheNet v1, OmniPath ligrecextra; predicted; PMID 32196115
- EGFR+ERBB2: listed by CellChatDB (via LIANA), CellChatDB v2, Cellinker (via LIANA), LIANA consensus, OmniPath ligrecextra; EGF signalling; secreted signaling; KEGG: hsa04012; stimulation; PMID 15620700, 12093292, 12620237, 16274239, 10788520, 6289330, 12297050
- LDLR (Low-density lipoprotein receptor): listed by CellTalkDB, LIANA consensus, LRdb, NicheNet v1, OmniPath ligrecextra; predicted; PMID 32196115
- LRP2 (Low-density lipoprotein receptor-related protein 2): listed by CellTalkDB, LIANA consensus, LRdb, NicheNet v1, OmniPath ligrecextra; predicted; PMID 32196115
- AXL (Tyrosine-protein kinase receptor UFO): listed by CellTalkDB, ConnectomeDB2025, LIANA consensus; PMID 27775700
- NRP1 (Neuropilin-1): listed by CellTalkDB, ConnectomeDB2025, LIANA consensus; PMID 24556756
- TNFRSF11B (Tumor necrosis factor receptor superfamily member 11B): listed by Cellinker (via LIANA), LIANA consensus, NicheNet v2
- PLD2 (Phospholipase D2): listed by CellTalkDB, LIANA consensus; PMID 9837959
- RHBDL2 (Rhomboid-related protein 2): listed by CellTalkDB, LIANA consensus; PMID 21494248
- VTN (Vitronectin): listed by NicheNet v1, Qiao 2014; predicted
- AVPR2 (Vasopressin V2 receptor): listed by NicheNet v1; predicted
- CD3D (T-cell surface glycoprotein CD3 delta chain): listed by NicheNet v1; predicted
- CD3G (T-cell surface glycoprotein CD3 gamma chain): listed by NicheNet v1; predicted
- CD4 (T-cell surface glycoprotein CD4): listed by NicheNet v1; predicted
- CFTR (Cystic fibrosis transmembrane conductance regulator): listed by NicheNet v1; predicted
- CHRM2 (Muscarinic acetylcholine receptor M2): listed by NicheNet v1; predicted
- DAB2 (Disabled homolog 2): listed by NicheNet v1; predicted
- EGFR+ERBB4: listed by Cellinker (via LIANA)
- ERBB2+ERBB3: listed by ICELLNET v2; Growth factor: EGFR family; PMID 9312020
- ERBB2+ERBB4: listed by ICELLNET v2; Growth factor: EGFR family; PMID 10214951
- FZD4 (Frizzled-4): listed by NicheNet v1; predicted
- IGF2R (Cation-independent mannose-6-phosphate receptor): listed by NicheNet v1; predicted
- M6PR (Cation-dependent mannose-6-phosphate receptor): listed by NicheNet v1; predicted
- SCARB2 (Lysosome membrane protein 2): listed by NicheNet v1; predicted
- TFRC (Transferrin receptor protein 1): listed by NicheNet v1; predicted